OLFM1 (Homo sapiens): relations recorded in Comparative Toxicogenomics Database
This database curates links between chemicals and genes. Its gene-to-gene pairs are inferred by rule, often only because both genes are linked to the same chemical, so the cited papers may not show a direct effect.

OLFM1 has its expression controlled by NOG [PMID 27188386].
OLFM1 is affected by 1,1,1-Trichloro-2-(o-chlorophenyl)-2-(p-chlorophenyl)ethane [PMID 19371625]; 14-Deoxy-11,12-didehydroandrographolide [PMID 22101062]; 17beta-estradiol [PMID 14699072, 16474171, 18191855, 24062438, 26865669, 28711546 and 2 more]; 2,2',4,4'-Tetrabromodiphenyl ether [PMID 32653021]; 2,2',5,5'-tetrachlorobiphenyl [PMID 36804509]; 4,4'-sulfonyldiphenol [PMID 34831106]; 5-fluorouracil [PMID 15352031]; Arsenic [PMID 25304211]; CGP 52608 [PMID 28238834]; Enterolactone [PMID 19167446]; Manganese [PMID 17175027]; N(alpha)-methyl-L-tryptophan [PMID 31054353]; N-methyl-4-phenylpyridinium [PMID 24810058]; Resveratrol [PMID 19167446, 19371625]; afimoxifene [PMID 21233418]; aflatoxin B1 [PMID 31555880]; all-trans-retinoic acid [PMID 21934132]; benzo[a]pyrene [PMID 27901495, 31555880]; bis(2-ethylhexyl) phthalate [PMID 31163220]; bisphenol A [PMID 16474171, 19371625, 28711546, 31230753, 34831106, 36828454]; bisphenol F [PMID 34831106]; butanal [PMID 26079696]; cisplatin [PMID 27392435]; clomiphene [PMID 26865669]; cosmetic [PMID 33325755].
OLFM1 is affected by coumestrol [PMID 19167446]; diethylstilbestrol [PMID 19371625, 26865669]; dorsomorphin [PMID 27188386]; doxorubicin [PMID 29803840]; entinostat [PMID 26272509, 27188386]; estrogen [PMID 21233418]; estrone [PMID 26865669]; flame retardant [PMID 33325755]; fulvestrant [PMID 26865669, 34831106]; genistein [PMID 16474171, 19371625, 26865669]; hexestrol [PMID 26865669]; manganese(II) chloride [PMID 17175027]; mestranol [PMID 26865669]; methapyrilene [PMID 31555880]; methotrexate [PMID 24449571]; methylmercury chloride [PMID 28001369]; perfluorooctanoic acid [PMID 33325755]; phenylmercury acetate [PMID 26272509, 27188386]; phytoestrogen [PMID 33325755]; plasticiser [PMID 33325755]; polychlorobiphenyl [PMID 16474171]; progesterone [PMID 18037150]; raloxifene hydrochloride [PMID 26865669]; rotenone [PMID 29428530]; silicon dioxide [PMID 23806026, 25895662].
OLFM1 is affected by sodium arsenite [PMID 28589171, 29301061]; sunitinib [PMID 31533062]; triclosan [PMID 30510588]; valproic acid [PMID 17963808, 23179753, 23527032, 24935251, 25979313, 26272509 and 2 more]; vorinostat [PMID 26272509, 27188386]; zearalenone [PMID 19371625, 36828454].
OLFM1 is in a complex with RORA.